Organism: Dengue virus 2 Thailand/TH-36/1958
Specific function: May play a role in virus budding. Exerts cytotoxic effects by activating a mitochondrial apoptotic pathway through M ectodomain. May display a viroporin activity.Binds to host cell surface receptor and mediates fusion between viral and cellular membranes (PubMed:20949067). Envelope protein is synthesized in the endoplasmic reticulum in the form of heterodimer with protein prM (By similarity). They play a role in virion budding in the ER, and the newly formed immature particle is covered with 60 spikes composed of heterodimer between precursor prM and envelope protein E (By similarity). The virion is transported to the Golgi apparatus where the low pH causes dissociation of PrM-E heterodimers and formation of E homodimers (By similarity). prM-E cleavage is inefficient, and many virions are only partially matured (By similarity). These uncleaved prM would play a role in immune evasion (By similarity).Involved in immune evasion, pathogenesis and viral replication. Once cleaved off the polyprotein, is targeted to three destinations: the viral replication cycle, the plasma membrane and the extracellular compartment. Essential for viral replication. Required for formation of the replication complex and recruitment of other non-structural proteins to the ER-derived membrane structures. Excreted as a hexameric lipoparticle that plays a role against host immune response. Antagonizing the complement function. Binds to the host macrophages and dendritic cells. Inhibits signal transduction originating from Toll-like receptor 3 (TLR3).Disrupts the host endothelial glycocalyx layer of host pulmonary microvascular endothelial cells, inducing degradation of sialic acid and shedding of heparan sulfate proteoglycans. NS1 induces expression of sialidases, heparanase, and activates cathepsin L, which activates heparanase via enzymatic cleavage. These effects are probably linked to the endothelial hyperpermeability observed in severe dengue disease.
Domains: Flavi_glycop_C (PF02832), Flavi_glycoprot (PF00869), Flavi_M (PF01004)

Gene Ontology:
Biological process: fusion of virus membrane with host endosome membrane; clathrin-dependent endocytosis of virus by host cell; virion attachment to host cell
Cellular component: host cell endoplasmic reticulum membrane; virion membrane; viral nucleocapsid; integral to membrane; extracellular region; viral envelope
Molecular function: protein dimerization activity

References:
PMID 1339466, PMID 20949067

Protein: Genome polyprotein (UniProt P29984, HMDBP14230)